Organism: Gallus gallus
Source: iPTMnet
Note: the organism is that of the substrates

Substrates (phosphorylation sites) (1):
- CDK1 (cyclin dependent kinase 1): Y15 (UniProt); PMID 1846803

Enzyme: WEE1
